MNXR117438: phytoene desaturase (neurosporene-forming)

Reaction: 15-cis-phytoene + 3 Acceptor = all-trans-neurosporene + 3 a reduced two electron carrier
Not balanced or not checked.
EC numbers: 1.3.99.28 (phytoene desaturase (neurosporene-forming))

The same reaction in each source database:
- MetaCyc RXN-12247: 15-cis-phytoene + 3 an oxidized electron carrier => all-trans neurosporene + 3 a reduced two electron carrier
- ModelSEED rxn22686 (phytoene desaturase (neurosporene-forming); 15-cis-phytoene:acceptor oxidoreductase (neurosporene-forming); 3-step phytoene desaturase; CrtI (ambiguous); RXN-12247.c; phytoene desaturase (ambiguous); three-step phytoene desaturase): 15-cis-Phytoene + 3 Acceptor = Neurosporene + 3 Donor-H2
